4-nitrophenyl 2-propylmethylphosphonate
Homo sapiens, Comparative Toxicogenomics Database, MeSH C082366

4-nitrophenyl 2-propylmethylphosphonate results in decreased activity of protein:
- ACHE, BCHE (PMID 22247004)

4-nitrophenyl 2-propylmethylphosphonate results in increased phosphorylation of protein:
- ACHE, BCHE (PMID 22247004)

Interactions in context:
- Oximes analog promotes the reaction [PON1 protein results in increased hydrolysis of and results in decreased activity of 4-nitrophenyl 2-propylmethylphosphonate] (PMID 25304213)
